MNXR136577: para-aminobenzoate synthetase component II

Reaction: H(+) (MNXM1) + pyruvate (MNXM23) + 4-aminobenzoate (MNXM421) + L-glutamate (MNXM741173) = chorismate (MNXM337) + L-glutamine (MNXM37)
Mass and charge balanced.

The same reaction in each source database:
- ModelSEED rxn11258 (para-aminobenzoate synthetase component II; para-aminobenzoate synthase component I; rll_303): L-Glutamine + Chorismate = Pyruvate + L-Glutamate + H+ + ABEE
